Text mining of the figure suggests these Homo sapiens genes: ICAM1, VCAM1, C2, VVS, C3, C5, C6

Caption: Pathophysiology and management of CVD. Certain genetic, environmental and behavioral risk factors cause an increase in venous hydrostatic pressure in the lower extremity saphenous and femoral veins leading to valve dysfunction and venous reflux. Increased venous hydrostatic pressure also increases vein wall tension leading to increases in MMPs. Increased venous hydrostatic pressure could also cause endothelial cell injury, increased permeability, leukocyte infiltration, and increased adhesion molecules, inflammatory cytokines and reactive oxygen species (ROS) leading to further increases in MMPs. Increased MMPs may cause VSM hyperpolarization and relaxation as well as ECM degradation leading to vein wall dilation, valve dysfunction and progressive increases in venous hydrostatic pressure (vicious cycle). Increased MMPs generally promote ECM degradation particularly in atrophic regions. Other theories (indicated by interrupted arrows) suggest a compensatory anti-inflammatory pathway involving prostaglandins and their receptors that leads to decreased MMPs and thereby ECM accumulation, particularly in hypertrophic regions of VVs. Persistent valve dysfunction, and progressive vein wall dilation and tortuosity lead to different stages of CVD and CVI. Current treatment of CVD and CVI (presented in shaded arrows) includes physical, pharmacological and surgical approaches. Inhibitors of the activity or action of MMPs (also presented in shaded arrows) may provide potential tools for the management of CVD/CVI.
Paper: Matrix Metalloproteinases in Remodeling of Lower Extremity Veins and Chronic Venous Disease. Yunfei Chen, et al. Prog Mol Biol Transl Sci. ;147:267-299. PMC5411014, F3
Pathway figure: Pathophysiology and management of CVD
